Pathway figure: EREG and MAPK signaling pathways
Paper: Polysaccharides of Atractylodes Macrocephala Koidz Alleviate LPS-Induced Bursa of Fabricius Injury in Goslings by Inhibiting EREG Expression. Shuying Gong, et al. Animals (Basel). 2025 Jan;15(1). PMC11718795, F7
Automatic matches of the figure's words to Homo sapiens gene names (unchecked): EREG, IRF6, KRAS, HRAS, NRAS, MAPK8, MAPK9, MAPK10, EPHB2, MAPK1, MAPK3, MAPK11, MAPK12, MAPK13, MAPK14, FOS, FOSB, JUN, JUNB, JUND, FOSL1, FOSL2, SRF

Caption: Diagram of the EREG and MAPK signaling pathways. Red arrows denote inhibition, green arrows denote promotion, solid lines represent direct interactions, and dashed lines represent indirect interactions
